Organism: Acinetobacter baumannii (strain AYE)

Member: D-alanine--D-alanine ligase, gene ddl (ABAYE0150), UniProt B0V9F7, EC 6.3.2.4
  2 D-alanine + ATP = D-alanyl-D-alanine + ADP + phosphate + H(+) [RHEA:11224]
  Cofactors: Mg(2+), Mn(2+)
  Location: Cytoplasm
  Function: Cell wall formation.
  Evidence for the pathway: by sequence model
Member: Phospho-N-acetylmuramoyl-pentapeptide-transferase, gene mraY (ABAYE0285), UniProt B0V8P2, EC 2.7.8.13
  UDP-N-acetyl-alpha-D-muramoyl-L-alanyl-gamma-D-glutamyl-meso-2,6-diaminopimeloyl-D-alanyl-D-alanine + di-trans,octa-cis-undecaprenyl phosphate = di-trans,octa-cis-undecaprenyl diphospho-N-acetyl-alpha-D-muramoyl-L-alanyl-D-glutamyl-meso-2,6-diaminopimeloyl-D-alanyl-D-alanine + UMP [RHEA:28386]
  Cofactors: Mg(2+)
  Location: Cell inner membrane; Multi-pass membrane protein
  Function: Catalyzes the initial step of the lipid cycle reactions in the biosynthesis of the cell wall peptidoglycan: transfers peptidoglycan precursor phospho-MurNAc-pentapeptide from UDP-MurNAc-pentapeptide onto the lipid carrier undecaprenyl phosphate, yielding undecaprenyl-pyrophosphoryl-MurNAc-pentapeptide, known as lipid I.
  Evidence for the pathway: by sequence model
Member: Biosynthetic peptidoglycan transglycosylase, gene mtgA (ABAYE2804), UniProt B0V9M4, EC 2.4.99.28
  [GlcNAc-(1->4)-Mur2Ac(oyl-L-Ala-gamma-D-Glu-L-Lys-D-Ala-D-Ala)](n)-di-trans,octa-cis-undecaprenyl diphosphate + beta-D-GlcNAc-(1->4)-Mur2Ac(oyl-L-Ala-gamma-D-Glu-L-Lys-D-Ala-D-Ala)-di-trans,octa-cis-undecaprenyl diphosphate = [GlcNAc-(1->4)-Mur2Ac(oyl-L-Ala-gamma-D-Glu-L-Lys-D-Ala-D-Ala)](n+1)-di-trans,octa-cis-undecaprenyl diphosphate + di-trans,octa-cis-undecaprenyl diphosphate + H(+) [RHEA:23708]
  Location: Cell inner membrane; Single-pass membrane protein
  Evidence for the pathway: by sequence model
Member: UDP-N-acetylenolpyruvoylglucosamine reductase, gene murB (ABAYE1526), UniProt B0V744, EC 1.3.1.98
  UDP-N-acetyl-alpha-D-muramate + NADP(+) = UDP-N-acetyl-3-O-(1-carboxyvinyl)-alpha-D-glucosamine + NADPH + H(+) [RHEA:12248]
  Cofactors: FAD
  Location: Cytoplasm
  Function: Cell wall formation.
  Evidence for the pathway: by sequence model
Member: UDP-N-acetylmuramate--L-alanine ligase, gene murC (ABAYE0149), UniProt B0V9F6, EC 6.3.2.8
  UDP-N-acetyl-alpha-D-muramate + L-alanine + ATP = UDP-N-acetyl-alpha-D-muramoyl-L-alanine + ADP + phosphate + H(+) [RHEA:23372]
  Location: Cytoplasm
  Function: Cell wall formation.
  Evidence for the pathway: by sequence model
Member: UDP-N-acetylglucosamine--N-acetylmuramyl-(pentapeptide) pyrophosphoryl-undecaprenol N-acetylglucosamine transferase, gene murG (ABAYE0148), UniProt B0V9F5, EC 2.4.1.227
  di-trans,octa-cis-undecaprenyl diphospho-N-acetyl-alpha-D-muramoyl-L-alanyl-D-glutamyl-meso-2,6-diaminopimeloyl-D-alanyl-D-alanine + UDP-N-acetyl-alpha-D-glucosamine = di-trans,octa-cis-undecaprenyl diphospho-[N-acetyl-alpha-D-glucosaminyl-(1->4)]-N-acetyl-alpha-D-muramoyl-L-alanyl-D-glutamyl-meso-2,6-diaminopimeloyl-D-alanyl-D-alanine + UDP + H(+) [RHEA:31227]
  Location: Cell inner membrane; Peripheral membrane protein; Cytoplasmic side
  Function: Cell wall formation. Catalyzes the transfer of a GlcNAc subunit on undecaprenyl-pyrophosphoryl-MurNAc-pentapeptide (lipid intermediate I) to form undecaprenyl-pyrophosphoryl-MurNAc-(pentapeptide)GlcNAc (lipid intermediate II).
  Evidence for the pathway: by sequence model

Pathway: peptidoglycan biosynthesis (cell wall biogenesis) in Acinetobacter baumannii (strain AYE).
